Untargeted stable isotope-resolved metabolomics to assess the effect of PI3KB inhibition on metabolic pathway activities in a PTEN null breast cancer cell line
Untargeted stable isotope-resolved metabolomics to assess the effect of PI3Kβ inhibition on metabolic pathway activities in a PTEN null breast cancer cell line. Marcel Lackner, et al. Front Mol Biosci. 2022;9:1004602. PMC9614656, F1

Schematic of SIRM workflow for tracer experiments. Cells were cultivated in [U- 13C] glucose tracer containing RPMI medium supplemented with 0.5 µM AZD8186 or vehicle. After 1, 3, 6, and 24 h cells were harvested according to an optimized quench and extraction protocol. Cell extracts were measured with LC-QTOF-MS and the obtained data analyzed in a targeted as well as untargeted manner. Targeted data analysis was performed with the MassHunter Profinder software environment and harnessed a metabolite library with corresponding sum formulas, masses, and retention times. Untargeted analysis with X13CMS () produced a list of differentially labeled metabolites between drug treated and control conditions. Fragment spectra from unlabeled cell extracts allowed the assignment of potential candidate structures from the X13CMS feature list. Metabolite identity was confirmed by the corresponding pure substance, its retention time, and fragment spectra. Finally, the identified metabolites were integrated into the targeted SIRM workflow.
